Regulation of nuclear beta catenin signaling and target gene transcription
Source: NCI Pathway Interaction Database, through Pathway Commons. Organism: Homo sapiens.
Genes (80): ADCY7, APC, AR, AXIN2, BCL9, BTRC, CACNA1G, CAMK4, CBY1, CCN1, CCND1, CCND2, CDH1, CDKN2A, CDX1, CDX4, CHD8, CTBP1, CTNNB1, CTNNBIP1, CUL1, CXCL8, DKK1, DKK4, DVL3, EP300, FGF4, HBP1, HDAC1, HDAC2, ID2, IGF2BP1, INCENP, JUN, KCNIP4, KLF4, KRT1, LEF1, MDFIC, MED12, MITF, MMP2, MMP9, MT-CO2, MYC, MYF5, MYOG, NCOA2, NEUROG1, PITX2, RUVBL2, SALL4, SFN, SKP1, SMARCA4, SNAI2, SP5, TBL1X, TBL1XR1, TBXT, TCF4, TCF7, TCF7L1, TCF7L2, TERT, TLE1, TLE2, TLE4, TLE5, TNIK, TRRAP, VCAN, XPO1, YWHAB, YWHAE, YWHAG, YWHAH, YWHAQ, YWHAZ, ZCCHC12
Small molecules (2): 17beta-hydroxy-5alpha-androstan-3-one; testosterone
The pairs below are inferred automatically from reactions and complexes. Any citations are for those, not for the pair itself.

Relations between its molecules:
17beta-hydroxy-5alpha-androstan-3-one affects AR [PMID 9073609, 9846162, 10188193, 10402478, 10910998, 11118046 and 90 more]; CTNNB1; NCOA2 [PMID 16648561].
testosterone affects AR [PMID 9073609, 9710597, 12376534, 12960001, 14628596, 15041469 and 32 more]; CTNNB1 [PMID 21468052, 28163245]; NCOA2.
KLF4 changes the state of CTNNB1, EP300, TCF7L2 [PMID 15060161, 15782138, 17372190, 19901072].
XPO1 changes the state of APC [PMID 10980707, 10984057, 11035805, 11263497, 12606575]; CBY1 [PMID 18573912, 19435523, 19940019]; CTNNB1 [PMID 10980707, 10984057, 11035805, 11263497, 12606575, 18573912 and 2 more]; SFN, YWHAB, YWHAE, YWHAG, YWHAH, YWHAQ, YWHAZ [PMID 11313479, 11864996, 11980723, 18573912, 19435523, 19940019].
XPO1 controls transport of APC [PMID 10980707, 10984057, 11035805, 11263497, 12606575]; CBY1 [PMID 18573912, 19435523, 19940019]; CTNNB1 [PMID 10980707, 10984057, 11035805, 11263497, 12606575, 18573912 and 2 more]; SFN, YWHAB, YWHAE, YWHAG, YWHAH, YWHAQ, YWHAZ [PMID 11313479, 11864996, 11980723, 18573912, 19435523, 19940019].
ADCY7 controls expression of INCENP [PMID 15782138].
BCL9 controls expression of CDX1 [PMID 18347063].
CTNNB1 controls expression of AXIN2 [PMID 11809808, 11809809, 11940574, 12711682, 16565090, 17923689 and 4 more]; CACNA1G [PMID 20371816]; CAMK4 [PMID 19711354]; CCN1 [PMID 16581771]; CCND1 [PMID 7559524, 9671490, 10201372, 10318916, 10500157, 11243864 and 18 more]; CCND2, PITX2 [PMID 12464179]; CDH1 [PMID 12646922, 32112862, 35115509]; CDKN2A [PMID 18006687]; CDX1 [PMID 10934025, 12446687, 15143193, 18347063, 20044351]; CDX4 [PMID 16309666]; CXCL8 [PMID 12200448]; DKK1 [PMID 15378020, 15592430, 15592505, 16565090]; DKK4 [PMID 17397822]; FGF4 [PMID 12502739]; ID2 [PMID 11572874, 17310985, 19503085, 23333577]; IGF2BP1 [PMID 10882123, 16778892]; INCENP [PMID 15782138]; KCNIP4 [PMID 17709391]; KRT1 [PMID 11445543, 12646922, 24658506]; LEF1 [PMID 12052822, 12582159, 15728254, 17893322]; MITF [PMID 10747853, 10942418, 10982026, 18281284, 18786412, 19403660 and 8 more]; MMP2 [PMID 17306568, 32112862]; MMP9 [PMID 17306568]; MT-CO2 [PMID 17945188]; MYC [PMID 1630819, 3045126, 3677090, 9671459, 9727977, 12150994 and 23 more]; NEUROG1 [PMID 15142975]; SALL4 [PMID 16899215]; SNAI2 [PMID 20128911]; SP5 [PMID 17090534]; TBXT [PMID 10617567, 10704849, 17068183, 17923689, 18042803, 18550259 and 5 more].
CTNNB1 controls expression of TCF7 [PMID 10489374]; VCAN [PMID 15668231]; ZCCHC12 [PMID 19816403, 20128690].
DVL3 controls expression of MYC [PMID 18347071].
EP300 controls expression of CDX1 [PMID 12446687, 20044351].
HBP1 controls expression of CCND1 [PMID 11500377].
JUN controls expression of MYC [PMID 7477410, 11389443, 11847100, 14523011, 16076903, 18347071 and 1 more].
LEF1 controls expression of CACNA1G [PMID 20371816]; CCND1 [PMID 7559524, 9671490, 10201372, 10318916, 10500157, 11243864 and 12 more]; CDH1 [PMID 12646922]; CDKN2A [PMID 18006687]; CDX1 [PMID 15143193]; CDX4 [PMID 16309666]; DKK4 [PMID 17397822]; FGF4 [PMID 12502739]; KCNIP4 [PMID 17709391]; KRT1 [PMID 11445543, 12646922]; MITF [PMID 10747853, 10942418, 10982026, 18281284, 18786412, 19403660 and 8 more]; MMP2, MMP9 [PMID 17306568]; MT-CO2 [PMID 17945188]; PITX2 [PMID 12464179]; SALL4 [PMID 16899215]; SNAI2 [PMID 20128911]; SP5 [PMID 17090534]; TBXT [PMID 10617567, 10704849, 17068183, 18042803, 18550259, 18729794 and 4 more].
MED12 controls expression of AXIN2, DKK1 [PMID 16565090].
PITX2 controls expression of CCND2 [PMID 12464179]; LEF1 [PMID 15728254].
SMARCA4 controls expression of AXIN2, CCND1 [PMID 19571879]; MYC [PMID 19571879, 19609353].
Each of TBL1X, TBL1XR1 controls expression of AXIN2 [PMID 18193033].
TCF7 controls expression of CDX1 [PMID 20044351]; LEF1 [PMID 12052822, 12582159, 17893322].
TCF7L1 controls expression of AXIN2 [PMID 11809808, 11809809, 11940574, 17923689, 19571879]; CCND1 [PMID 7559524, 10201372, 10318916, 10500157, 11243864, 11410592 and 10 more]; MYC [PMID 1630819, 3045126, 3677090, 9671459, 9727977, 12150994 and 17 more].
TCF7L2 controls expression of AXIN2 [PMID 11809808, 11809809, 11940574, 12711682, 17923689, 18193033 and 3 more]; CCND1 [PMID 7559524, 10201372, 10318916, 10500157, 11243864, 11410592 and 10 more]; CDX1 [PMID 10934025, 12446687, 18347063, 20044351]; CXCL8 [PMID 12200448]; DKK1 [PMID 15378020, 15592430, 15592505]; ID2 [PMID 11572874, 17310985, 19503085]; IGF2BP1 [PMID 10882123, 16778892]; INCENP [PMID 15782138]; LEF1 [PMID 12582159]; MYC [PMID 1630819, 3045126, 3677090, 9671459, 9727977, 12150994 and 19 more]; SALL4 [PMID 16899215]; TBXT [PMID 17923689]; TCF7 [PMID 10489374]; VCAN [PMID 15668231]; ZCCHC12 [PMID 19816403, 20128690].
TERT controls expression of AXIN2 [PMID 19571879]; CCND1 [PMID 16843438, 19571879]; MYC [PMID 19571879, 30851366].
TNIK controls expression of AXIN2, MYC [PMID 19816403].
Found in complexes with one another: BTRC, CTNNB1, CUL1, SKP1, TCF7L2, TRRAP [PMID 9736735, 9990852, 10097128, 10230406, 10471509, 10644755 and 102 more].
Found in complexes with one another: CBY1, CTNNB1, SFN.
Found in complexes with one another: CTNNB1, TBL1X, TBL1XR1, TCF4 [PMID 11931768, 12628926, 14527417, 15782138, 16007074, 26619963].
Found in complexes with one another: CTNNB1, DVL3, JUN, TCF7L2 [PMID 16007074].
Found in complexes with one another: CDX1, CTNNB1, LEF1 [PMID 11212302, 11751639, 14681455, 17113388, 19136966, 21075118 and 1 more].
Found in complexes with one another: CTNNB1, SMARCA4, TCF7L1, TERT.
Found in complexes with one another: ADCY7, CTNNB1, TCF7L2.
Found in complexes with one another: APC, CTBP1, CTNNB1 [PMID 10906131, 11157977, 16188939].
Found in complexes with one another: AR, CTNNB1, NCOA2 [PMID 21885566].
Found in complexes with one another: BCL9, CTNNB1, TCF7L2 [PMID 25312469].
Found in complexes with one another: CTNNB1, EP300, TCF7L2 [PMID 15782138, 26841870].
Found in complexes with one another: CTNNB1, HBP1, TCF7L2.
Found in complexes with one another: CTNNB1, KLF4, TCF7L2.
Found in complexes with one another: CTNNB1, LEF1, PITX2.
Found in complexes with one another: CTNNB1, RUVBL2, TCF7L2.
Found in complexes with one another: CTNNB1, TCF7L2, TNIK.
Found in complexes with one another: CBY1, CTNNB1, YWHAB.
Found in complexes with one another: CBY1, CTNNB1, YWHAE.
Found in complexes with one another: CBY1, CTNNB1, YWHAG.
Found in complexes with one another: CBY1, CTNNB1, YWHAH.
Found in complexes with one another: CBY1, CTNNB1, YWHAQ.
Found in complexes with one another: CBY1, CTNNB1, YWHAZ.
Found in complexes with one another: CHD8, CTNNB1.
Found in complexes with one another: CTNNB1, CTNNBIP1 [PMID 21885566].
Found in complexes with one another: CTNNB1, MDFIC.
Found in complexes with one another: CTNNB1, MED12.
Found in complexes with one another: CTNNB1, MYOG.
Found in complexes with one another: CTNNB1, TCF7.
Found in complexes with one another: TBL1X, TBL1XR1, TCF7L2.
Found in complexes with one another: HDAC1, TCF7L2.
Found in complexes with one another: HDAC2, TCF7L2.
Found in complexes with one another: TCF7L2, TLE2.
Found in complexes with one another: TCF7L2, TLE4.
Found in complexes with one another: HDAC1, LEF1, TLE1 [PMID 10559189, 11752591].
Found in complexes with one another: LEF1, TLE2.
Found in complexes with one another: LEF1, TLE5.
Found in complexes with one another: HDAC1, PITX2.
Found in complexes with one another: HDAC1, TCF4, TLE1.
Found in complexes with one another: TCF7L1, TLE2.
Found in complexes with one another: TCF7, TLE2.
Found in complexes with one another: MDFIC, MYF5.